Caption: The histone H3K4 methyltransferase, Set1, as part of COMPASS, is recruited to genes through interaction with the Polymerase-associated factor (Paf1) complex (1) (; ). H3K4 trimethylation is found at the start sites of the transcription of active genes, as well as “poised” genes with stalled RNA Pol II (). Upon release of RNA Pol II by phosphorylation of its C-terminal domain (CTD) at serine 2 (P-Ser2), numerous factors associate with the phosphorylated C-terminal domain including the histone H3K36 methyltransferase Set2 () (2). Set2 can be recruited through interactions with both the CTD of Pol II and the Paf1 complex (; ).
Paper: The Chromatin Signaling Pathway: Diverse Mechanisms of Recruitment of Histone-Modifying Enzymes and Varied Biological Outcomes. Edwin Smith, et al. Mol Cell. ;40(5):689-701. PMC3037032, F2
Pathway figure: The Chromatin Signaling Pathway: Diverse Mechanisms of Recruitment of Histone-Modifying Enzymes and Varied Biological Outcomes
